OptFlux repository model iVW583: Glycolysis and Gluconeogenesis
Organism: an organism that the file does not name
49 reactions and 49 genes.

- ACAL + NADH <-> ETH + NAD in the cytoplasm. alcohol dehydrogenase (EC 1.1.1.1), encoded by Contig1329.orf5.
- ACAL + NADH <-> ETH + NAD in the cytoplasm. alcohol dehydrogenase (EC 1.1.1.1), encoded by Contig1705.orf2.
- ACAL + NADH <-> ETH + NAD in the cytoplasm. alcohol dehydrogenase (EC 1.1.1.1), encoded by Contig2058.orf10.
- ACAL + NADH <-> ETH + NAD in the cytoplasm. alcohol dehydrogenase (EC 1.1.1.1), encoded by Contig1901.orf2.
- ACAL + NADH <-> ETH + NAD in the cytoplasm. alcohol dehydrogenase (EC 1.1.1.1), encoded by Contig2087.orf6.
- ACAL + NAD -> AC + NADH in the cytoplasm. aldehyde dehydrogenase (NAD) (EC 1.2.1.3), encoded by Contig598.orf2.
- AC + ATP + COA -> ACCOA + AMP + PPI in the cytoplasm. acetyl-CoA synthetase (EC 6.2.1.1), encoded by Contig1436.orf2.
- AC + ATP + COA -> ACCOA + AMP + PPI in the cytoplasm. acetyl-CoA synthetase (EC 6.2.1.1), encoded by Contig2148.orf14.
- ACAL + NAD -> AC + NADH in the cytoplasm. aldehyde dehydrogenase (NAD) (EC 1.2.1.3), encoded by Contig979.orf2.
- ACAL + NAD -> AC + NADH in the cytoplasm. aldehyde dehydrogenase (NAD) (EC 1.2.1.3), encoded by Contig1582.orf4.
- ACAL + NAD -> AC + NADH in the cytoplasm. aldehyde dehydrogenase (NAD) (EC 1.2.1.3), encoded by Contig1791.orf7.
- ACAL + NAD -> AC + NADH in the cytoplasm. aldehyde dehydrogenase (NAD) (EC 1.2.1.3), encoded by Contig1819.orf2.
- ACAL + NAD -> AC + NADH in the cytoplasm. aldehyde dehydrogenase (NAD) (EC 1.2.1.3), encoded by Contig1834.orf8.
- ACAL + NAD -> AC + NADH in the cytoplasm. aldehyde dehydrogenase (NAD) (EC 1.2.1.3), encoded by Contig1888.orf3.
- ACAL + NAD -> AC + NADH in the cytoplasm. aldehyde dehydrogenase (NAD) (EC 1.2.1.3), encoded by Contig1987.orf2.
- ACAL + NAD -> AC + NADH in the cytoplasm. aldehyde dehydrogenase (NAD) (EC 1.2.1.3), encoded by Contig2055.orf1.
- ACAL + NAD -> AC + NADH in the cytoplasm. aldehyde dehydrogenase (NAD) (EC 1.2.1.3), encoded by Contig2064.orf6.
- ACAL + NAD -> AC + NADH in the cytoplasm. aldehyde dehydrogenase (NAD) (EC 1.2.1.3), encoded by Contig1493.orf3.
- ACAL + NAD -> AC + NADH in the cytoplasm. aldehyde dehydrogenase (NAD) (EC 1.2.1.3), encoded by Contig1562.orf2.
- ACAL + NAD -> AC + NADH in the cytoplasm. aldehyde dehydrogenase (NAD) (EC 1.2.1.3), encoded by Contig1569.orf2.
- ACAL + NAD -> AC + NADH in the cytoplasm. aldehyde dehydrogenase (NAD) (EC 1.2.1.3), encoded by Contig1737.orf2.
- SAL6P -> bDG6P + HMP in the cytoplasm. 6-phospho-beta-glucosidase (EC 3.2.1.86), encoded by Contig1135.orf2.
- SAL6P -> bDG6P + HMP in the cytoplasm. 6-phospho-beta-glucosidase (EC 3.2.1.86), encoded by Contig1214.orf1.
- SAL6P -> bDG6P + HMP in the cytoplasm. 6-phospho-beta-glucosidase (EC 3.2.1.86), encoded by Contig1990.orf1.
- SAL6P -> bDG6P + HMP in the cytoplasm. 6-phospho-beta-glucosidase (EC 3.2.1.86), encoded by Contig2055.orf14.
- FDP <-> T3P1 + T3P2 in the cytoplasm. fructose-bisphosphate aldolase (EC 4.1.2.13), encoded by Contig1710.orf5.
- NAD + PI + T3P1 <-> 13PDG + NADH in the cytoplasm. glyceraldehyde-3-phosphate dehydrogenase (EC 1.2.1.12), encoded by Contig1138.orf1.
- NAD + PI + T3P1 <-> 13PDG + NADH in the cytoplasm. glyceraldehyde-3-phosphate dehydrogenase (EC 1.2.1.12), encoded by Contig1752.orf3.
- 13PDG + ADP <-> 3PG + ATP in the cytoplasm. phosphoglycerate kinase (EC 2.7.2.3), encoded by Contig1752.orf4.
- 3PG <-> 2PG in the cytoplasm. phosphoglycerate mutase (EC 5.4.2.1), encoded by Contig1893.orf7.
- 2PG <-> PEP in the cytoplasm. phosphopyruvate hydratase (EC 4.2.1.11), encoded by Contig2038.orf10.
- ADP + PEP -> ATP + PYR in the cytoplasm. pyruvate kinase (EC 2.7.1.40), encoded by Contig1636.orf4.
- LIPO + PYR -> ADLIPO + CO2 in the cytoplasm. pyruvate dehydrogenase (acetyl-transferring) (EC 1.2.4.1), encoded by Contig1850.orf1.
- ADLIPO + COA -> ACCOA + DLIPO in the cytoplasm. dihydrolipoyllysine-residue acetyltransferase (EC 2.3.1.12), encoded by Contig1820.orf4.
- DLIPO + NAD -> LIPO + NADH in the cytoplasm. dihydrolipoyl dehydrogenase (EC 1.8.1.4), encoded by Contig1022.orf2.
- LIPO + PYR -> ADLIPO + CO2 in the cytoplasm. pyruvate dehydrogenase (acetyl-transferring) (EC 1.2.4.1), encoded by Contig1937.orf1.
- ADLIPO + COA -> ACCOA + DLIPO in the cytoplasm. dihydrolipoyllysine-residue acetyltransferase (EC 2.3.1.12), encoded by Contig1937.orf3.
- DLIPO + NAD -> LIPO + NADH in the cytoplasm. dihydrolipoyl dehydrogenase (EC 1.8.1.4), encoded by Contig1416.orf2.
- LIPO + PYR -> ADLIPO + CO2 in the cytoplasm. pyruvate dehydrogenase (acetyl-transferring) (EC 1.2.4.1), encoded by Contig1820.orf6.
- ADLIPO + COA -> ACCOA + DLIPO in the cytoplasm. dihydrolipoyllysine-residue acetyltransferase (EC 2.3.1.12), encoded by Contig1748.orf4.
- DLIPO + NAD -> LIPO + NADH in the cytoplasm. dihydrolipoyl dehydrogenase (EC 1.8.1.4), encoded by Contig1748.orf5.
- DLIPO + NAD -> LIPO + NADH in the cytoplasm. dihydrolipoyl dehydrogenase (EC 1.8.1.4), encoded by Contig2121.orf17.
- 13PDG + ADP -> 3PG + ATP in the cytoplasm. acylphosphatase (EC 3.6.1.7), encoded by Contig1762.orf6.
- FDP <-> T3P1 + T3P2 in the cytoplasm. fructose-bisphosphate aldolase (EC 4.1.2.13), encoded by Contig2070.orf1.
- T3P2 <-> T3P1 in the cytoplasm. triose-phosphate isomerase (EC 5.3.1.1), encoded by Contig1752.orf5.
- GLC <-> bDGLC in the cytoplasm. aldose 1-epimerase (EC 5.1.3.3), encoded by Contig1660.orf2.
- G6P <-> G1P in the cytoplasm. phosphoglucomutase (EC 5.4.2.2), encoded by Contig505.orf1.
- G6P <-> G1P in the cytoplasm. phosphoglucomutase (EC 5.4.2.2), encoded by Contig1581.orf3.
- G6P <-> G1P in the cytoplasm. phosphoglucomutase (EC 5.4.2.2), encoded by Contig1722.orf2.

Genes: Contig1329.orf5, Contig1705.orf2, Contig2058.orf10, Contig1901.orf2, Contig2087.orf6, Contig1138.orf1, Contig1752.orf3, Contig598.orf2, Contig979.orf2, Contig1582.orf4, Contig1791.orf7, Contig1819.orf2, Contig1834.orf8, Contig1888.orf3, Contig1987.orf2, Contig2055.orf1, Contig2064.orf6, Contig1493.orf3, Contig1562.orf2, Contig1569.orf2, Contig1737.orf2, Contig1850.orf1, Contig1937.orf1, Contig1820.orf6, Contig1022.orf2, Contig1416.orf2, Contig1748.orf5, Contig2121.orf17, Contig1820.orf4, Contig1937.orf3, Contig1748.orf4, Contig1636.orf4, Contig1752.orf4, Contig1135.orf2, Contig1214.orf1, Contig1990.orf1, Contig2055.orf14, Contig1762.orf6, Contig1710.orf5, Contig2070.orf1, Contig2038.orf10, Contig1660.orf2, Contig1752.orf5, Contig1893.orf7, Contig1436.orf2, Contig2148.orf14, Contig505.orf1, Contig1581.orf3, Contig1722.orf2